iAB_RBC_283: Urea cycle/amino group metabolism
Organism: Homo sapiens
4 reactions and 4 genes.

1. Arginase, EC 3.5.3.1
   L-Arginine + H2O => Ornithine + Urea  (cytosol)
   Genes: ARG1 [Arg1_AT1]

2. Ornithine Decarboxylase, EC 4.1.1.17
   H+ + Ornithine => CO2 + Putrescine  (cytosol)
   Genes: ODC1 [Odc1_AT1]

3. Spermidine synthase, EC 2.5.1.16
   S-Adenosylmethioninamine + Putrescine => 5-Methylthioadenosine + H+ + Spermidine  (cytosol)
   Genes: SRM [Srm_AT1]

4. Spermine synthase, EC 2.5.1.22, 2.5.1.16
   S-Adenosylmethioninamine + Spermidine => 5-Methylthioadenosine + H+ + Spermine  (cytosol)
   Genes: SMS [Sms_AT1]

Genes: ARG1, ODC1, SRM, SMS